MNXR185016: reaction in the MetaNetX namespace

Reaction: L-glutamyl-glutamyl-carrier-proteins + AMP = ACP + L-glutamyl-5'-AMP
Not balanced or not checked.

The same reaction in each source database:
- ModelSEED rxn43203: ACP + (L-glutamyl)adenylate = AMP + H+ + L-glutamyl-glutamyl-carrier-proteins
